MNXR200686: N-acetylneuraminate:Na+ symport

Reaction: N-acetylneuraminate (MNXM1106046) [side 1] + 2 Na(+) (MNXM27) [side 1] = N-acetylneuraminate (MNXM1106046) [side 2] + 2 Na(+) (MNXM27) [side 2]
Mass and charge balanced. Transport between compartments.
Compounds:
- N-acetylneuraminate (MNXM1106046; chebi:35418), C11H18NO9, charge -1, SMILES CC(=O)N[C@H]1[C@H]([C@H](O)[C@H](O)CO)OC(O)(C(=O)[O-])C[C@@H]1O
- Na(+) (MNXM27; chebi:29101), Na, charge 1, SMILES [Na+]

The same reaction in each source database:
- MetaCyc TRANS-RXN-1543 (N-acetylneuraminate:Na+ symport): N-acetylneuraminate [outside] + 2 Na+ [outside] => N-acetylneuraminate [inside] + 2 Na+ [inside]
